Thermodynamics of the reactions of malate dehydrogenase and citrate (si)-synthase (EC 1.1.1.37&4.1.3.7), NIST TECRDB

(S)-malate(aq) + acetyl-CoA(aq) + NAD(aq) + H2O(l) = citrate(aq) + CoA(aq) + NADH(aq)
  Stern J.R.; Ochoa S.; Lynen F.; J. Biol. Chem.; 198 313 (1952). Method: spectrophotometry. Buffer: potassium phosphate (0.025 mol dm-3).
  - K' 0.48, T 295.15 K, pH 6.25, rating B
  - K' 599, T 295.15 K, pH 8.2, rating B
  - K' 5610, T 295.15 K, pH 8.7, rating B
  - K' 10.8, T 295.15 K, pH 7.2, rating B
  - K' 101, T 295.15 K, pH 7.6, rating B